Gene list: JAIN_35S-OSTOP6A1-TRANSGENE_DROUGHT_DIFF
Species: Arabidopsis thaliana
Database: PlantGSEA
Description: Differentially expressed in 35S::OsTOP6A1 transgenic Arabidopsis plants and in the presence of drought stress in wild-type plants (Table S4 PubmedID:18071708)

Plant productivity is greatly influenced by various environmental stresses, such as high salinity and drought. Earlier, we reported the isolation of topoisomerase 6 homologs from rice and showed that over expression of OsTOP6A3 and OsTOP6B confers abiotic stress tolerance in transgenic Arabidopsis plants. In this study, we have assessed the function of nuclear-localized topoisomerase 6 subunit A homolog, OsTOP6A1, in transgenic Arabidopsis plants. The over expression of OsTOP6A1 in transgenic Arabidopsis plants driven by cauliflower mosaic virus-35S promoter resulted in pleiotropic effects on plant growth and development. The transgenic Arabidopsis plants showed reduced sensitivity to stress hormone, abscisic acid (ABA), and tolerance to high salinity and dehydration at the seed germination; seedling and adult stages as reflected by the percentage of germination, fresh weight of seedlings and leaf senescence assay, respectively. Concomitantly, the expression of many stress-responsive genes was enhanced under various stress conditions in transgenic Arabidopsis plants. Moreover, microarray analysis revealed that the expression of a large number of genes involved in various processes of plant growth and development and stress responses was altered in transgenic plants. Although atSPO11-1, the homolog of OsTOP6A1 in Arabidopsis, has been implicated in meiotic recombination; the present study demonstrates possible additional role of OsTOP6A1 and provides an effective tool for engineering crop plants for tolerance to different environmental stresses.
Authors: Liming Lai and Xijin Ge
Collection: Literature

Genes (249):
AAP6, ACT11, ADF5, ALF5, APT4, ARAB-1, AT14A, AT1G03020, AT1G06640, AT1G12080, AT1G12400, AT1G12730, AT1G16560, AT1G18980, AT1G19200, AT1G19530, AT1G19960, AT1G21010, AT1G23960, AT1G24996, AT1G30990, AT1G31910, AT1G33790, AT1G50950, AT1G55960,
AT1G59124, AT1G62010, AT1G62770, AT1G64700, AT1G65870, AT1G66100, AT1G66540, AT1G67865, AT1G69550, AT1G75960, AT1G76530, AT2G01870, AT2G03980, AT2G04050, AT2G14460, AT2G14660, AT2G14880, AT2G21130, AT2G21640, AT2G21830, AT2G21860, AT2G25510, AT2G27290, AT2G33220, AT2G33830,
AT2G35820, AT2G36145, AT2G37870, AT2G38240, AT2G41380, AT2G41650, AT2G43530, AT2G43535, AT2G45220, AT3G07950, AT3G10020, AT3G16670, AT3G23910, AT3G26460, AT3G43740, AT3G44430, AT3G44630, AT3G44740, AT3G45930, AT3G46490, AT3G50570, AT3G53370, AT3G53380, AT3G53390, AT3G56290,
AT3G56890, AT3G57710, AT3G59300, AT3G59930, AT3G61810, AT3G62460, AT3G62920, AT4G01730, AT4G07820, AT4G13630, AT4G13800, AT4G14060, AT4G14270, AT4G15660, AT4G16140, AT4G16510, AT4G19530, AT4G20480, AT4G21140, AT4G27050, AT4G27280, AT4G31530, AT4G31570, AT4G31805, AT4G32960,
AT4G34500, AT5G04380, AT5G05750, AT5G10620, AT5G15360, AT5G20700, AT5G20790, AT5G26260, AT5G27990, AT5G36710, AT5G37990, AT5G38020, AT5G38710, AT5G40910, AT5G42760, AT5G44050, AT5G44580, AT5G45480, AT5G45490, AT5G45500, AT5G47455, AT5G47550, AT5G47610, AT5G47980, AT5G50100,
AT5G50760, AT5G51470, AT5G55450, AT5G55570, AT5G55790, AT5G58980, ATB2, AtkdsA1, BGL2, CAT2, CAT3, CcdA, CCL, CHR18, CLH1, CNGC12, COL2, CORI3, CP5, cPT4, CSLC04, CTC1, CW9, CXE13, CYP705A22,
CYP71A16, CYP71B34, CYP81D5, CYP89A5, DUR3, E1 ALPHA, ECS1, EMB2421, ERS, ESM1, ETP1, FADA, FAMT, Fes1C, FRUCT5, FTM1, G6PD2, GAMMA-VPE, GDU1, GLP6, GLR3.4, GolS3, GSNAP, GSTF14, GUN4,
HB16, Hsp70b, HSP81-2, ICE1, IGMT1, JRG21, LEA3, LOX3, LRX3, LSU2, LTP3, LTP4, LUL1, LUP1, LUP2, MEE14, MES8, MGD2, MGDC, MLP328, MOB1-like, MSRB2, MSRB9, MYB29, OZF2,
PAM68, PDE327, PES2, PFK2, PGL5, PLA2A, PP2-A5, PP2-A9, PRR3, PSK5, PTR5, PUT1, RALFL32, RFO1, RHA1B, RLP19, RLP6, RPL9, RPP13, RPP4, RPP5, SAG13, SAG29, SAUR63, SBT3.12,
SBT4.12, SC3, SEN1, SEP2, SEP3, SEP4, SNC1, SNL2, SPD1, SPX1, SPX3, SQD2, SQP1, SRG1, SRG3, TAT7, TBL26, UBP7, UGT84A1, UGT88A1, UMAMIT29, VSP1, VTC2, ZW9
